MNXR144150: 24,25-dihydrolanosterol 14-hydroxylase

Reaction: 24,25-dihydrolanosterol + a reduced flavin + O2 = an oxidized flavin + 32-hydroxy-24,25-dihydrolanosterol + H2O
Not balanced or not checked.
Compounds:
- 24,25-dihydrolanosterol (MNXM4307; chebi:28113), C30H52O, charge 0, SMILES CC(C)CCC[C@@H](C)[C@H]1CC[C@@]2(C)C3=C(CC[C@]12C)[C@@]1(C)CC[C@H](O)C(C)(C)[C@@H]1CC3
- a reduced flavin (MNXM728238; chebi:62787), C12H11N4O2*, charge 0, SMILES [*]N1C2=CC(C)=C(C)C=C2NC2=C1NC(=O)NC2=O
- O2 (MNXM735438; chebi:15379), O2, charge 0, SMILES O=O
- an oxidized flavin (MNXM729100; chebi:60531), C12H8N4O2*, charge -1, SMILES [*]N1C2=CC(C)=C(C)C=C2N=C2C(=O)[N-]C(=O)N=C21
- 32-hydroxy-24,25-dihydrolanosterol (MNXM739724; chebi:87057), C30H52O2, charge 0, SMILES CC(C)CCC[C@@H](C)[C@H]1CC[C@@]2(CO)C3=C(CC[C@]12C)[C@@]1(C)CC[C@H](O)C(C)(C)[C@@H]1CC3
- H2O (WATER; mnx:WATER), H2O, charge 0, SMILES [H]O[H]

The same reaction in each source database:
- MetaCyc RXN66-11 (24,25-dihydrolanosterol 14-hydroxylase): 24,25-dihydrolanosterol + dioxygen + a reduced [NADPH-hemoprotein reductase] => 4,4-dimethyl-14alpha-hydroxymethyl-5alpha-cholesta-8-en-3beta-ol + H2O + an oxidized [NADPH-hemoprotein reductase]
